YCL002C (SGD:S000000508)
GO-CAM causal activity model. Organism: Saccharomyces cerevisiae S288C.

Annotated activities:
- YCL002C has no recorded molecular function [GO_REF:0000015]
- YCL002C has no recorded biological process [GO_REF:0000015]
Other statements:
- YCL002C (located in cytosol) [PMID 26928762]
- YCL002C (located in nucleus) [PMID 26928762]